Kinetic measurements of one enzymatic reaction
Clostridium acetobutylicum: phosphate butyryltransferase (EC 2.3.1.19).
  forward direction; rate law Random Bi Bi; pH 8, 30 °C; Kd(Phosphate) 0.028 M, Kd(Butanoyl-CoA) 0.00022 M, Km(Phosphate) 0.014 M, concentration(Butanoyl-CoA) 6.7e-05 to 0.0006 M, concentration(unknown compound) 1.333e-07 katal l^-1, concentration(Phosphate) 0.005 to 0.045 M, Km(Butanoyl-CoA) 0.00011 M
  reverse direction; rate law Random Bi Bi; pH 8, 30 °C; Km(Butanoyl phosphate) 0.00026 M, Kd(Coenzyme A) 1.6e-07 M, Km(Coenzyme A) 7.7e-05 M, concentration(Butanoyl phosphate) 0.0001 to 0.00081 M, concentration(Coenzyme A) 8.5e-05 to 0.00068 M, Kd(Butanoyl phosphate) 5.4e-07 M, concentration(unknown compound) 6.667e-08 katal l^-1
  reverse direction; rate law Noncompetitive product inhibition; pH 8, 30 °C; Ki(Phosphate) 0.028 M, concentration(unknown compound) 6.667e-08 katal l^-1, concentration(Phosphate) 0 to 0.028 M, concentration(Butanoyl phosphate) 0.00026 to 0.00104 M, Ki(Phosphate) 0.027 M, concentration(Coenzyme A) 0.00015 M
  reverse direction; rate law Noncompetitive product inhibition; pH 8, 30 °C; concentration(Butanoyl phosphate) 0.00052 M, concentration(Coenzyme A) 7.5e-05 to 0.0003 M, concentration(Phosphate) 0 to 0.056 M, Ki(Phosphate) 0.018 M, Ki(Phosphate) 0.026 M, concentration(unknown compound) 6.667e-08 katal l^-1
  reverse direction; rate law Competitive product inhibition; pH 8, 30 °C; Ki(Butanoyl-CoA) 0.00017 M, concentration(Butanoyl-CoA) 0 to 0.00011 M, concentration(Coenzyme A) 0.00015 M, concentration(unknown compound) 6.667e-08 katal l^-1, concentration(Butanoyl phosphate) 0.00026 to 0.00104 M
  reverse direction; rate law Competitive product inhibition; pH 8, 30 °C; Ki(Butanoyl-CoA) 0.00036 M, concentration(Coenzyme A) 7.5e-05 to 0.0003 M, concentration(Butanoyl phosphate) 0.00052 M, concentration(Butanoyl-CoA) 0 to 0.00011 M, concentration(unknown compound) 6.667e-08 katal l^-1
  forward direction; rate law Competitive product inhibition; pH 8, 30 °C; concentration(unknown compound) 1.333e-07 katal l^-1, Ki(Butanoyl phosphate) 0.00035 M, concentration(Butanoyl-CoA) 0.00011 to 0.00044 M, concentration(Butanoyl phosphate) 0 to 0.00052 M, concentration(Phosphate) 0.028 M

Reaction: Phosphate + Butanoyl-CoA <-> Coenzyme A + Butanoyl phosphate (SABIO-RK)